Reaction: cis-41-C58oyl-ACP (MNXM11008) + S-adenosyl-L-homocysteine (MNXM1102167) = S-adenosyl-L-methionine (MNXM1363767) + cis-41-C57oyl-ACP (MNXM8430)
Not balanced or not checked.
Compounds:
- cis-41-C58oyl-ACP (MNXM11008; seedM:cpd16934)
- S-adenosyl-L-homocysteine (MNXM1102167; chebi:57856), C14H20N6O5S, charge 0, SMILES NC1=NC=NC2=C1N=CN2[C@@H]1O[C@H](CSCC[C@H]([NH3+])C(=O)[O-])[C@@H](O)[C@H]1O
- S-adenosyl-L-methionine (MNXM1363767; chebi:59789), C15H23N6O5S, charge 1, SMILES C[S+](CC[C@H]([NH3+])C(=O)[O-])C[C@H]1O[C@@H](N2C=NC3=C2N=CN=C3N)[C@H](O)[C@@H]1O
- cis-41-C57oyl-ACP (MNXM8430; seedM:cpd16933)

The same reaction in each source database:
- ModelSEED: S-Adenosyl-L-methionine + cis-41-C57oyl-ACP = S-Adenosyl-homocysteine + H+ + cis-41-C58oyl-ACP

Names: methoxylation-2-for-methoxy-meroacid-2; MET2MMER2

Source identifiers: ModelSEED rxn13492
MetaNetX MNXR137534
